Reaction: UDP (MNXM1102128) + beta-D-Galactosyl-1,3-N-acetyl-alpha-D-galactosamine-O-phenyl (MNXM167283) = UDP-alpha-D-galactose (MNXM1104754) + GalNAc-alpha1-O-phenyl (MNXM167777)
Not balanced or not checked.
Compounds:
- UDP (MNXM1102128; chebi:58223), C9H11N2O12P2, charge -3, SMILES O=C1C=CN([C@@H]2O[C@H](COP(=O)([O-])OP(=O)([O-])[O-])[C@@H](O)[C@H]2O)C(=O)N1
- beta-D-Galactosyl-1,3-N-acetyl-alpha-D-galactosamine-O-phenyl (MNXM167283; sabiorkM:28962)
- UDP-alpha-D-galactose (MNXM1104754; chebi:66914), C15H22N2O17P2, charge -2, SMILES O=C1C=CN([C@@H]2O[C@H](COP(=O)([O-])OP(=O)([O-])O[C@H]3O[C@H](CO)[C@H](O)[C@H](O)[C@H]3O)[C@@H](O)[C@H]2O)C(=O)N1
- GalNAc-alpha1-O-phenyl (MNXM167777; sabiorkM:28963)

The same reaction in each source database:
- SABIO-RK: UDPgalactose + GalNAc-alpha1-O-phenyl = UDP + beta-D-Galactosyl-1,3-N-acetyl-alpha-D-galactosamine-O-phenyl

Names: N-acetylgalactosaminide beta-1,3-galactosyltransferase
EC numbers: 2.4.1.122 (N-acetylgalactosaminide beta-1,3-galactosyltransferase)
Source identifiers: SABIO-RK 13545
MetaNetX MNXR132123
